RHEA:35323: 4-hydroxy-tetrahydrodipicolinate reductase (part 3 of 3)

- Pseudomonas aeruginosa (strain UCBPP-PA14): dapB, 4-hydroxy-tetrahydrodipicolinate reductase (Q02FR3; by sequence model)
- Pseudomonas amygdali pv. tabaci (Pseudomonas syringae pv. tabaci): dapB, 4-hydroxy-tetrahydrodipicolinate reductase (Q52419; by sequence model)
- Pseudomonas entomophila (strain DSM 28517 / CCUG 61470 / CECT 7985 / L48): dapB, 4-hydroxy-tetrahydrodipicolinate reductase (Q1IF57; by sequence model)
- Pseudomonas fluorescens (strain ATCC BAA-477 / NRRL B-23932 / Pf-5): dapB, 4-hydroxy-tetrahydrodipicolinate reductase (Q4KIG9; by sequence model)
- Pseudomonas fluorescens (strain Pf0-1): dapB, 4-hydroxy-tetrahydrodipicolinate reductase (Q3KI98; by sequence model)
- Pseudomonas fluorescens (strain SBW25): dapB, 4-hydroxy-tetrahydrodipicolinate reductase (Q84CP9; by sequence model)
- Pseudomonas paraeruginosa (strain DSM 24068 / PA7) (Pseudomonas aeruginosa (strain PA7)): dapB, 4-hydroxy-tetrahydrodipicolinate reductase (A6VCL6; by sequence model)
- Pseudomonas putida (strain ATCC 47054 / DSM 6125 / CFBP 8728 / NCIMB 11950 / KT2440): dapB, 4-hydroxy-tetrahydrodipicolinate reductase (Q88DU4; by sequence model)
- Pseudomonas putida (strain ATCC 700007 / DSM 6899 / JCM 31910 / BCRC 17059 / LMG 24140 / F1): dapB, 4-hydroxy-tetrahydrodipicolinate reductase (A5W9A1; by sequence model)
- Pseudomonas putida (strain GB-1): dapB, 4-hydroxy-tetrahydrodipicolinate reductase (B0KIS3; by sequence model)
- Pseudomonas putida (strain W619): dapB, 4-hydroxy-tetrahydrodipicolinate reductase (B1J256; by sequence model)
- Pseudomonas savastanoi pv. phaseolicola (strain 1448A / Race 6) (Pseudomonas syringae pv. phaseolicola (strain 1448A / Race 6)): dapB, 4-hydroxy-tetrahydrodipicolinate reductase (Q48E64; by sequence model)
- Pseudomonas syringae pv. syringae (strain B728a): dapB, 4-hydroxy-tetrahydrodipicolinate reductase (Q4ZNP9; by sequence model)
- Pseudomonas syringae pv. tomato (strain ATCC BAA-871 / DC3000): dapB, 4-hydroxy-tetrahydrodipicolinate reductase (Q87WP2; by sequence model)
- Psychrobacter arcticus (strain DSM 17307 / VKM B-2377 / 273-4): dapB, 4-hydroxy-tetrahydrodipicolinate reductase (Q4FVQ6; by sequence model)
- Ralstonia nicotianae (strain ATCC BAA-1114 / GMI1000) (Ralstonia solanacearum): dapB, 4-hydroxy-tetrahydrodipicolinate reductase (Q8XVT2; by sequence model)
- Ralstonia pickettii (strain 12J): dapB, 4-hydroxy-tetrahydrodipicolinate reductase (B2UCA2; by sequence model)
- Rhizobium meliloti (Ensifer meliloti) (Sinorhizobium meliloti): dapB, 4-hydroxy-tetrahydrodipicolinate reductase (O69783)
- Rhizobium meliloti (strain 1021) (Ensifer meliloti) (Sinorhizobium meliloti): dapB, 4-hydroxy-tetrahydrodipicolinate reductase (P58326; by sequence model)
- Rhizobium rhizogenes (strain K84 / ATCC BAA-868) (Agrobacterium radiobacter): dapB, 4-hydroxy-tetrahydrodipicolinate reductase (B9J6R4; by sequence model)
- Rhodopirellula baltica (strain DSM 10527 / NCIMB 13988 / SH1): dapB, 4-hydroxy-tetrahydrodipicolinate reductase (Q7UJD7; by sequence model)
- Rhodopseudomonas palustris (strain ATCC BAA-98 / CGA009): dapB, 4-hydroxy-tetrahydrodipicolinate reductase (Q6NCX8; by sequence model)
- Rhodopseudomonas palustris (strain BisA53): dapB, 4-hydroxy-tetrahydrodipicolinate reductase (Q07UT2; by sequence model)
- Rhodopseudomonas palustris (strain BisB18): dapB, 4-hydroxy-tetrahydrodipicolinate reductase (Q21CH6; by sequence model)
- Rhodopseudomonas palustris (strain BisB5): dapB, 4-hydroxy-tetrahydrodipicolinate reductase (Q13E66; by sequence model)
- Rhodopseudomonas palustris (strain HaA2): dapB, 4-hydroxy-tetrahydrodipicolinate reductase (Q2J314; by sequence model)
- Rhodopseudomonas palustris (strain TIE-1): dapB, 4-hydroxy-tetrahydrodipicolinate reductase (B3Q978; by sequence model)
- Rickettsia africae (strain ESF-5): dapB, 4-hydroxy-tetrahydrodipicolinate reductase (C3PMI6; by sequence model)
- Rickettsia akari (strain Hartford): dapB, 4-hydroxy-tetrahydrodipicolinate reductase (A8GMB6; by sequence model)
- Rickettsia bellii (strain OSU 85-389): dapB, 4-hydroxy-tetrahydrodipicolinate reductase (A8GV42; by sequence model)
- Rickettsia bellii (strain RML369-C): dapB, 4-hydroxy-tetrahydrodipicolinate reductase (Q1RHE5; by sequence model)
- Rickettsia canadensis (strain McKiel): dapB, 4-hydroxy-tetrahydrodipicolinate reductase (A8EXL6; by sequence model)
- Rickettsia conorii (strain ATCC VR-613 / Malish 7): dapB, 4-hydroxy-tetrahydrodipicolinate reductase (Q92J79; by sequence model)
- Rickettsia felis (strain ATCC VR-1525 / URRWXCal2) (Rickettsia azadi): dapB, 4-hydroxy-tetrahydrodipicolinate reductase (Q4UKE7; by sequence model)
- Rickettsia peacockii (strain Rustic): dapB, 4-hydroxy-tetrahydrodipicolinate reductase (C4K0R8; by sequence model)
- Rickettsia prowazekii (strain Madrid E): dapB, 4-hydroxy-tetrahydrodipicolinate reductase (Q9ZE14; by sequence model)
- Rickettsia rickettsii (strain Sheila Smith): dapB, 4-hydroxy-tetrahydrodipicolinate reductase (A8GQX3; by sequence model)
- Rickettsia typhi (strain ATCC VR-144 / Wilmington): dapB, 4-hydroxy-tetrahydrodipicolinate reductase (Q68XM0; by sequence model)
- Rippkaea orientalis (strain PCC 8801 / RF-1) (Cyanothece sp. (strain PCC 8801)): dapB, 4-hydroxy-tetrahydrodipicolinate reductase (B7JW41; by sequence model)
- Roseobacter denitrificans (strain ATCC 33942 / OCh 114) (Erythrobacter sp. (strain OCh 114)) (Roseobacter denitrificans): dapB, 4-hydroxy-tetrahydrodipicolinate reductase (Q16CE5; by sequence model)
- Rubrobacter xylanophilus (strain DSM 9941 / JCM 11954 / NBRC 16129 / PRD-1): dapB, 4-hydroxy-tetrahydrodipicolinate reductase (Q1AZV2; by sequence model)
- Ruegeria pomeroyi (strain ATCC 700808 / DSM 15171 / DSS-3) (Silicibacter pomeroyi): dapB, 4-hydroxy-tetrahydrodipicolinate reductase (Q5LLT7; by sequence model)
- Ruegeria sp. (strain TM1040) (Silicibacter sp.): dapB, 4-hydroxy-tetrahydrodipicolinate reductase (Q1GKJ6; by sequence model)
- Saccharophagus degradans (strain 2-40 / ATCC 43961 / DSM 17024): dapB, 4-hydroxy-tetrahydrodipicolinate reductase (Q21H39; by sequence model)
- Salmonella agona (strain SL483): dapB, 4-hydroxy-tetrahydrodipicolinate reductase (B5F744; by sequence model)
- Salmonella arizonae (strain ATCC BAA-731 / CDC346-86 / RSK2980): dapB, 4-hydroxy-tetrahydrodipicolinate reductase (A9MR41; by sequence model)
- Salmonella choleraesuis (strain SC-B67): dapB, 4-hydroxy-tetrahydrodipicolinate reductase (Q57TJ7; by sequence model)
- Salmonella dublin (strain CT_02021853): dapB, 4-hydroxy-tetrahydrodipicolinate reductase (B5FHF8; by sequence model)
- Salmonella enteritidis PT4 (strain P125109): dapB, 4-hydroxy-tetrahydrodipicolinate reductase (B5R1Q4; by sequence model)
- Salmonella gallinarum (strain 287/91 / NCTC 13346): dapB, 4-hydroxy-tetrahydrodipicolinate reductase (B5RG99; by sequence model)
- Salmonella heidelberg (strain SL476): dapB, 4-hydroxy-tetrahydrodipicolinate reductase (B4TIG4; by sequence model)
- Salmonella newport (strain SL254): dapB, 4-hydroxy-tetrahydrodipicolinate reductase (B4T6J1; by sequence model)
- Salmonella paratyphi A (strain AKU_12601): dapB, 4-hydroxy-tetrahydrodipicolinate reductase (B5BL41; by sequence model)
- Salmonella paratyphi A (strain ATCC 9150 / SARB42): dapB, 4-hydroxy-tetrahydrodipicolinate reductase (Q5PIL9; by sequence model)
- Salmonella paratyphi B (strain ATCC BAA-1250 / SPB7): dapB, 4-hydroxy-tetrahydrodipicolinate reductase (A9MYI6; by sequence model)
- Salmonella paratyphi C (strain RKS4594): dapB, 4-hydroxy-tetrahydrodipicolinate reductase (C0Q4K5; by sequence model)
- Salmonella schwarzengrund (strain CVM19633): dapB, 4-hydroxy-tetrahydrodipicolinate reductase (B4TWQ6; by sequence model)
- Salmonella typhi: dapB, 4-hydroxy-tetrahydrodipicolinate reductase (Q8Z9L9; by sequence model)
- Salmonella typhimurium (strain LT2 / SGSC1412 / ATCC 700720): dapB, 4-hydroxy-tetrahydrodipicolinate reductase (Q8ZRX8; by sequence model)
- Serratia proteamaculans (strain 568): dapB, 4-hydroxy-tetrahydrodipicolinate reductase (A8G9M8; by sequence model)
- Shewanella amazonensis (strain ATCC BAA-1098 / SB2B): dapB, 4-hydroxy-tetrahydrodipicolinate reductase (A1S8K1; by sequence model)
- Shewanella baltica (strain OS155 / ATCC BAA-1091): dapB, 4-hydroxy-tetrahydrodipicolinate reductase (A3D7S3; by sequence model)
- Shewanella baltica (strain OS185): dapB, 4-hydroxy-tetrahydrodipicolinate reductase (A6WRU0; by sequence model)
- Shewanella baltica (strain OS195): dapB, 4-hydroxy-tetrahydrodipicolinate reductase (A9L0Q8; by sequence model)
- Shewanella baltica (strain OS223): dapB, 4-hydroxy-tetrahydrodipicolinate reductase (B8E4S9; by sequence model)
- Shewanella denitrificans (strain OS217 / ATCC BAA-1090 / DSM 15013): dapB, 4-hydroxy-tetrahydrodipicolinate reductase (Q12QJ4; by sequence model)
- Shewanella frigidimarina (strain NCIMB 400): dapB, 4-hydroxy-tetrahydrodipicolinate reductase (Q086I8; by sequence model)
- Shewanella halifaxensis (strain HAW-EB4): dapB, 4-hydroxy-tetrahydrodipicolinate reductase (B0TQB8; by sequence model)
- Shewanella loihica (strain ATCC BAA-1088 / PV-4): dapB, 4-hydroxy-tetrahydrodipicolinate reductase (A3QGV8; by sequence model)
- Shewanella oneidensis (strain ATCC 700550 / JCM 31522 / CIP 106686 / LMG 19005 / NCIMB 14063 / MR-1): dapB, 4-hydroxy-tetrahydrodipicolinate reductase (Q8EHS7; by sequence model)
- Shewanella pealeana (strain ATCC 700345 / ANG-SQ1): dapB, 4-hydroxy-tetrahydrodipicolinate reductase (A8H756; by sequence model)
- Shewanella piezotolerans (strain WP3 / JCM 13877): dapB, 4-hydroxy-tetrahydrodipicolinate reductase (B8CKF7; by sequence model)
- Shewanella putrefaciens (strain CN-32 / ATCC BAA-453): dapB, 4-hydroxy-tetrahydrodipicolinate reductase (A4Y9M3; by sequence model)
- Shewanella sediminis (strain HAW-EB3): dapB, 4-hydroxy-tetrahydrodipicolinate reductase (A8FYT6; by sequence model)
- Shewanella sp. (strain ANA-3): dapB, 4-hydroxy-tetrahydrodipicolinate reductase (A0KTT2; by sequence model)
- Shewanella sp. (strain MR-4): dapB, 4-hydroxy-tetrahydrodipicolinate reductase (Q0HLM3; by sequence model)
- Shewanella sp. (strain MR-7): dapB, 4-hydroxy-tetrahydrodipicolinate reductase (Q0HY04; by sequence model)
- Shewanella sp. (strain W3-18-1): dapB, 4-hydroxy-tetrahydrodipicolinate reductase (A1RGQ6; by sequence model)
- Shewanella woodyi (strain ATCC 51908 / MS32): dapB, 4-hydroxy-tetrahydrodipicolinate reductase (B1KRS8; by sequence model)
- Shigella boydii serotype 18 (strain CDC 3083-94 / BS512): dapB, 4-hydroxy-tetrahydrodipicolinate reductase (B2U250; by sequence model)
- Shigella boydii serotype 4 (strain Sb227): dapB, 4-hydroxy-tetrahydrodipicolinate reductase (Q326J2; by sequence model)
- Shigella dysenteriae serotype 1 (strain Sd197): dapB, 4-hydroxy-tetrahydrodipicolinate reductase (Q32K66; by sequence model)
- Shigella flexneri: dapB, 4-hydroxy-tetrahydrodipicolinate reductase (Q83SQ9; by sequence model)
- Shigella sonnei (strain Ss046): dapB, 4-hydroxy-tetrahydrodipicolinate reductase (Q3Z5X9; by sequence model)
- Shouchella clausii (strain KSM-K16) (Alkalihalobacillus clausii): dapB, 4-hydroxy-tetrahydrodipicolinate reductase (Q5WGQ4; by sequence model)
- Sinorhizobium fredii (strain NBRC 101917 / NGR234): dapB, 4-hydroxy-tetrahydrodipicolinate reductase (C3MBY7; by sequence model)
- Sinorhizobium medicae (strain WSM419) (Ensifer medicae): dapB, 4-hydroxy-tetrahydrodipicolinate reductase (A6UEW2; by sequence model)
- Sodalis glossinidius (strain morsitans): dapB, 4-hydroxy-tetrahydrodipicolinate reductase (Q2NVY2; by sequence model)
- Staphylococcus aureus (strain COL): dapB, 4-hydroxy-tetrahydrodipicolinate reductase (Q5HG24; by sequence model)
- Staphylococcus aureus (strain JH1): dapB, 4-hydroxy-tetrahydrodipicolinate reductase (A6U1L7; by sequence model)
- Staphylococcus aureus (strain JH9): dapB, 4-hydroxy-tetrahydrodipicolinate reductase (A5ISS8; by sequence model)
- Staphylococcus aureus (strain MRSA252): dapB, 4-hydroxy-tetrahydrodipicolinate reductase (Q6GH12; by sequence model)
- Staphylococcus aureus (strain MSSA476): dapB, 4-hydroxy-tetrahydrodipicolinate reductase (Q6G9G5; by sequence model)
- Staphylococcus aureus (strain MW2): dapB, 4-hydroxy-tetrahydrodipicolinate reductase (Q8NWS4; by sequence model)
- Staphylococcus aureus (strain Mu3 / ATCC 700698): dapB, 4-hydroxy-tetrahydrodipicolinate reductase (A7X273; by sequence model)
- Staphylococcus aureus (strain Mu50 / ATCC 700699): dapB, 4-hydroxy-tetrahydrodipicolinate reductase (P63893; by sequence model)
- Staphylococcus aureus (strain N315): dapB, 4-hydroxy-tetrahydrodipicolinate reductase (P63894; by sequence model)
- Staphylococcus aureus (strain NCTC 8325 / PS 47): dapB, 4-hydroxy-tetrahydrodipicolinate reductase (Q9EZ11; by sequence model)
- Staphylococcus aureus (strain Newman): dapB, 4-hydroxy-tetrahydrodipicolinate reductase (A6QGU7; by sequence model)
- Staphylococcus aureus (strain USA300 / TCH1516): dapB, 4-hydroxy-tetrahydrodipicolinate reductase (A8Z3X4; by sequence model)
- Staphylococcus aureus (strain USA300): dapB, 4-hydroxy-tetrahydrodipicolinate reductase (Q2FH42; by sequence model)
- Staphylococcus aureus (strain bovine RF122 / ET3-1): dapB, 4-hydroxy-tetrahydrodipicolinate reductase (Q2YXX3; by sequence model)
- Staphylococcus carnosus (strain TM300): dapB, 4-hydroxy-tetrahydrodipicolinate reductase (B9DP24; by sequence model)
- Staphylococcus epidermidis (strain ATCC 12228 / FDA PCI 1200): dapB, 4-hydroxy-tetrahydrodipicolinate reductase (Q8CP95; by sequence model)
- Staphylococcus epidermidis (strain ATCC 35984 / DSM 28319 / BCRC 17069 / CCUG 31568 / BM 3577 / RP62A): dapB, 4-hydroxy-tetrahydrodipicolinate reductase (Q5HPE6; by sequence model)
- Staphylococcus haemolyticus (strain JCSC1435): dapB, 4-hydroxy-tetrahydrodipicolinate reductase (Q4L6A1; by sequence model)
- Staphylococcus saprophyticus subsp. saprophyticus (strain ATCC 15305 / DSM 20229 / NCIMB 8711 / NCTC 7292 / S-41): dapB, 4-hydroxy-tetrahydrodipicolinate reductase (Q49XJ8; by sequence model)
- Stenotrophomonas maltophilia (strain K279a): dapB, 4-hydroxy-tetrahydrodipicolinate reductase (B2FQ70; by sequence model)
- Stenotrophomonas maltophilia (strain R551-3): dapB, 4-hydroxy-tetrahydrodipicolinate reductase (B4SHT7; by sequence model)
- Streptococcus gordonii (strain Challis / ATCC 35105 / BCRC 15272 / CH1 / DL1 / V288): dapB, 4-hydroxy-tetrahydrodipicolinate reductase (A8AX95; by sequence model)
- Streptococcus mutans serotype c (strain ATCC 700610 / UA159): dapB, 4-hydroxy-tetrahydrodipicolinate reductase (Q8DUL9; by sequence model)
- Streptococcus pneumoniae (strain 70585): dapB, 4-hydroxy-tetrahydrodipicolinate reductase (C1C8E8; by sequence model)
- Streptococcus pneumoniae (strain ATCC 700669 / Spain 23F-1): dapB, 4-hydroxy-tetrahydrodipicolinate reductase (B8ZLL9; by sequence model)
- Streptococcus pneumoniae (strain ATCC BAA-255 / R6): dapB, 4-hydroxy-tetrahydrodipicolinate reductase (P63896; by sequence model)
- Streptococcus pneumoniae (strain CGSP14): dapB, 4-hydroxy-tetrahydrodipicolinate reductase (B2IR75; by sequence model)
- Streptococcus pneumoniae (strain Hungary19A-6): dapB, 4-hydroxy-tetrahydrodipicolinate reductase (B1ICX7; by sequence model)
- Streptococcus pneumoniae (strain JJA): dapB, 4-hydroxy-tetrahydrodipicolinate reductase (C1CFE0; by sequence model)
- Streptococcus pneumoniae (strain P1031): dapB, 4-hydroxy-tetrahydrodipicolinate reductase (C1CLQ6; by sequence model)
- Streptococcus pneumoniae (strain Taiwan19F-14): dapB, 4-hydroxy-tetrahydrodipicolinate reductase (C1CSH7; by sequence model)
- Streptococcus pneumoniae serotype 19F (strain G54): dapB, 4-hydroxy-tetrahydrodipicolinate reductase (B5E6K0; by sequence model)
- Streptococcus pneumoniae serotype 2 (strain D39 / NCTC 7466): dapB, 4-hydroxy-tetrahydrodipicolinate reductase (Q04JJ1; by sequence model)
- Streptococcus pneumoniae serotype 4 (strain ATCC BAA-334 / TIGR4): dapB, 4-hydroxy-tetrahydrodipicolinate reductase (P63895; by sequence model)
- Streptococcus sanguinis (strain SK36): dapB, 4-hydroxy-tetrahydrodipicolinate reductase (A3CMU3; by sequence model)
- Streptococcus suis (strain 05ZYH33): dapB, 4-hydroxy-tetrahydrodipicolinate reductase (A4VUK5; by sequence model)
- Streptococcus suis (strain 98HAH33): dapB, 4-hydroxy-tetrahydrodipicolinate reductase (A4W0U7; by sequence model)
- Streptococcus thermophilus (strain ATCC BAA-250 / LMG 18311): dapB, 4-hydroxy-tetrahydrodipicolinate reductase (Q5M5P2; by sequence model)
- Streptococcus thermophilus (strain ATCC BAA-491 / LMD-9): dapB, 4-hydroxy-tetrahydrodipicolinate reductase (Q03M29; by sequence model)
- Streptococcus thermophilus (strain CNRZ 1066): dapB, 4-hydroxy-tetrahydrodipicolinate reductase (Q5M154; by sequence model)
- Streptococcus uberis (strain ATCC BAA-854 / 0140J): dapB, 4-hydroxy-tetrahydrodipicolinate reductase (B9DRX8; by sequence model)
- Streptomyces avermitilis (strain ATCC 31267 / DSM 46492 / JCM 5070 / NBRC 14893 / NCIMB 12804 / NRRL 8165 / MA-4680): dapB, 4-hydroxy-tetrahydrodipicolinate reductase (Q82K82; by sequence model)
- Streptomyces coelicolor (strain ATCC BAA-471 / A3(2) / M145): dapB, 4-hydroxy-tetrahydrodipicolinate reductase (O86836; by sequence model)
- Streptomyces griseus subsp. griseus (strain JCM 4626 / CBS 651.72 / NBRC 13350 / KCC S-0626 / ISP 5235): dapB, 4-hydroxy-tetrahydrodipicolinate reductase (B1VXZ4; by sequence model)
- Stutzerimonas stutzeri (strain A1501) (Pseudomonas stutzeri): dapB, 4-hydroxy-tetrahydrodipicolinate reductase (A4VPQ3; by sequence model)
- Sulfurimonas denitrificans (strain ATCC 33889 / DSM 1251) (Thiomicrospira denitrificans (strain ATCC 33889 / DSM 1251)): dapB, 4-hydroxy-tetrahydrodipicolinate reductase (Q30PD7; by sequence model)
- Sulfurovum sp. (strain NBC37-1): dapB, 4-hydroxy-tetrahydrodipicolinate reductase (A6Q6T6; by sequence model)
- Symbiobacterium thermophilum (strain DSM 24528 / JCM 14929 / IAM 14863 / T): dapB, 4-hydroxy-tetrahydrodipicolinate reductase (Q67P64; by sequence model)
- Synechococcus elongatus (strain ATCC 33912 / PCC 7942 / FACHB-805) (Anacystis nidulans R2): dapB, 4-hydroxy-tetrahydrodipicolinate reductase (Q31LA3; by sequence model)
- Synechococcus sp. (strain ATCC 27144 / PCC 6301 / SAUG 1402/1) (Anacystis nidulans): dapB, 4-hydroxy-tetrahydrodipicolinate reductase (Q5N0M4; by sequence model)
- Synechococcus sp. (strain CC9605): dapB, 4-hydroxy-tetrahydrodipicolinate reductase (Q3AIK8; by sequence model)
- Synechococcus sp. (strain CC9902): dapB, 4-hydroxy-tetrahydrodipicolinate reductase (Q3AYN5; by sequence model)
- Synechococcus sp. (strain RCC307): dapB, 4-hydroxy-tetrahydrodipicolinate reductase (A5GSL5; by sequence model)
- Synechocystis sp. (strain ATCC 27184 / PCC 6803 / Kazusa): dapB, 4-hydroxy-tetrahydrodipicolinate reductase (P72642; by sequence model)
- Syntrophobacter fumaroxidans (strain DSM 10017 / MPOB): dapB, 4-hydroxy-tetrahydrodipicolinate reductase (A0LEA6; by sequence model)
- Syntrophomonas wolfei subsp. wolfei (strain DSM 2245B / Goettingen): dapB, 4-hydroxy-tetrahydrodipicolinate reductase (Q0AXH2; by sequence model)
- Syntrophotalea carbinolica (strain DSM 2380 / NBRC 103641 / GraBd1) (Pelobacter carbinolicus): dapB, 4-hydroxy-tetrahydrodipicolinate reductase (Q3A1U6; by sequence model)
- Syntrophus aciditrophicus (strain SB): dapB, 4-hydroxy-tetrahydrodipicolinate reductase (Q2LTA0; by sequence model)
- Teredinibacter turnerae (strain ATCC 39867 / T7901): dapB, 4-hydroxy-tetrahydrodipicolinate reductase (C5BQ31; by sequence model)
- Thermobifida fusca (strain YX): dapB, 4-hydroxy-tetrahydrodipicolinate reductase (Q47RU3; by sequence model)
- Thermomicrobium roseum (strain ATCC 27502 / DSM 5159 / P-2): dapB, 4-hydroxy-tetrahydrodipicolinate reductase (B9KY70; by sequence model)
- Thermosipho africanus (strain TCF52B): dapB, 4-hydroxy-tetrahydrodipicolinate reductase (B7IF14; by sequence model)
- Thermosipho melanesiensis (strain DSM 12029 / CIP 104789 / BI429): dapB, 4-hydroxy-tetrahydrodipicolinate reductase (A6LP59; by sequence model)
- Thermosynechococcus vestitus (strain NIES-2133 / IAM M-273 / BP-1): dapB, 4-hydroxy-tetrahydrodipicolinate reductase (Q8DHH2; by sequence model)
- Thermotoga maritima (strain ATCC 43589 / DSM 3109 / JCM 10099 / NBRC 100826 / MSB8): dapB, 4-hydroxy-tetrahydrodipicolinate reductase (Q9X1K8; by sequence model)
- Thermotoga neapolitana (strain ATCC 49049 / DSM 4359 / NBRC 107923 / NS-E): dapB, 4-hydroxy-tetrahydrodipicolinate reductase (B9K866; by sequence model)
- Thermotoga petrophila (strain ATCC BAA-488 / DSM 13995 / JCM 10881 / RKU-1): dapB, 4-hydroxy-tetrahydrodipicolinate reductase (A5IM63; by sequence model)
- Thermotoga sp. (strain RQ2): dapB, 4-hydroxy-tetrahydrodipicolinate reductase (B1LBR0; by sequence model)
- Thioalkalivibrio sulfidiphilus (strain HL-EbGR7): dapB, 4-hydroxy-tetrahydrodipicolinate reductase (B8GNX3; by sequence model)
- Thiobacillus denitrificans (strain ATCC 25259 / T1): dapB, 4-hydroxy-tetrahydrodipicolinate reductase (Q3SJS2; by sequence model)
- Tolumonas auensis (strain DSM 9187 / NBRC 110442 / TA 4): dapB, 4-hydroxy-tetrahydrodipicolinate reductase (C4LCT8; by sequence model)
- Trichlorobacter lovleyi (strain ATCC BAA-1151 / DSM 17278 / SZ) (Geobacter lovleyi): dapB, 4-hydroxy-tetrahydrodipicolinate reductase (B3E935; by sequence model)
- Trichodesmium erythraeum (strain IMS101): dapB, 4-hydroxy-tetrahydrodipicolinate reductase (Q10YI1; by sequence model)
- Trichormus variabilis (strain ATCC 29413 / PCC 7937) (Anabaena variabilis): dapB, 4-hydroxy-tetrahydrodipicolinate reductase (Q3MFY8; by sequence model)
- Vibrio atlanticus (strain LGP32) (Vibrio splendidus (strain Mel32)): dapB, 4-hydroxy-tetrahydrodipicolinate reductase (B7VJ13; by sequence model)
- Vibrio campbellii (strain ATCC BAA-1116): dapB, 4-hydroxy-tetrahydrodipicolinate reductase (A7MXR0; by sequence model)
- Vibrio cholerae serotype O1 (strain ATCC 39315 / El Tor Inaba N16961): dapB, 4-hydroxy-tetrahydrodipicolinate reductase (Q9KPH7; by sequence model)
- Vibrio cholerae serotype O1 (strain ATCC 39541 / Classical Ogawa 395 / O395): dapB, 4-hydroxy-tetrahydrodipicolinate reductase (A5F5N9; by sequence model)
- Vibrio cholerae serotype O1 (strain M66-2): dapB, 4-hydroxy-tetrahydrodipicolinate reductase (C3LQT6; by sequence model)
- Vibrio parahaemolyticus serotype O3:K6 (strain RIMD 2210633): dapB, 4-hydroxy-tetrahydrodipicolinate reductase (Q87SF5; by sequence model)
- Vibrio vulnificus (strain CMCP6): dapB, 4-hydroxy-tetrahydrodipicolinate reductase (Q8DEM0; by sequence model)
- Vibrio vulnificus (strain YJ016): dapB, 4-hydroxy-tetrahydrodipicolinate reductase (Q7MNU2; by sequence model)
- Wigglesworthia glossinidia brevipalpis: dapB, 4-hydroxy-tetrahydrodipicolinate reductase (Q8D3H6; by sequence model)
- Wolbachia pipientis subsp. Culex pipiens (strain wPip): dapB, 4-hydroxy-tetrahydrodipicolinate reductase (B3CN84; by sequence model)
- Wolbachia pipientis wMel: dapB, 4-hydroxy-tetrahydrodipicolinate reductase (Q73I13; by sequence model)
- Wolbachia sp. subsp. Brugia malayi (strain TRS): dapB, 4-hydroxy-tetrahydrodipicolinate reductase (Q5GTA6; by sequence model)
- Wolbachia sp. subsp. Drosophila simulans (strain wRi): dapB, 4-hydroxy-tetrahydrodipicolinate reductase (C0R2S2; by sequence model)
- Wolinella succinogenes (strain ATCC 29543 / DSM 1740 / CCUG 13145 / JCM 31913 / LMG 7466 / NCTC 11488 / FDC 602W) (Vibrio succinogenes): dapB, 4-hydroxy-tetrahydrodipicolinate reductase (Q7MA63; by sequence model)
- Xanthomonas campestris pv. campestris (strain 8004): dapB, 4-hydroxy-tetrahydrodipicolinate reductase (Q4UU71; by sequence model)
- Xanthomonas campestris pv. campestris (strain ATCC 33913 / DSM 3586 / NCPPB 528 / LMG 568 / P 25): dapB, 4-hydroxy-tetrahydrodipicolinate reductase (Q8P9L3; by sequence model)
- Xanthomonas campestris pv. campestris (strain B100): dapB, 4-hydroxy-tetrahydrodipicolinate reductase (B0RSP5; by sequence model)
- Xanthomonas citri pv. citri (strain 306): dapB, 4-hydroxy-tetrahydrodipicolinate reductase (Q8PLE0; by sequence model)
- Xanthomonas euvesicatoria pv. vesicatoria (strain 85-10) (Xanthomonas campestris pv. vesicatoria): dapB, 4-hydroxy-tetrahydrodipicolinate reductase (Q3BUC6; by sequence model)
- Xylella fastidiosa (strain 9a5c): dapB, 4-hydroxy-tetrahydrodipicolinate reductase (Q9PEC3; by sequence model)
- Xylella fastidiosa (strain M12): dapB, 4-hydroxy-tetrahydrodipicolinate reductase (B0U565; by sequence model)
- Xylella fastidiosa (strain M23): dapB, 4-hydroxy-tetrahydrodipicolinate reductase (B2I841; by sequence model)
- Xylella fastidiosa (strain Temecula1 / ATCC 700964): dapB, 4-hydroxy-tetrahydrodipicolinate reductase (Q87EC0; by sequence model)
- Yersinia enterocolitica serotype O:8 / biotype 1B (strain NCTC 13174 / 8081): dapB, 4-hydroxy-tetrahydrodipicolinate reductase (A1JJE5; by sequence model)
- Yersinia pestis: dapB, 4-hydroxy-tetrahydrodipicolinate reductase (Q8ZIL6; by sequence model)
- Yersinia pestis (strain Pestoides F): dapB, 4-hydroxy-tetrahydrodipicolinate reductase (A4TQE9; by sequence model)
- Yersinia pestis bv. Antiqua (strain Angola): dapB, 4-hydroxy-tetrahydrodipicolinate reductase (A9R003; by sequence model)
- Yersinia pestis bv. Antiqua (strain Antiqua): dapB, 4-hydroxy-tetrahydrodipicolinate reductase (Q1C0I8; by sequence model)
- Yersinia pestis bv. Antiqua (strain Nepal516): dapB, 4-hydroxy-tetrahydrodipicolinate reductase (Q1CMU5; by sequence model)
- Yersinia pseudotuberculosis serotype I (strain IP32953): dapB, 4-hydroxy-tetrahydrodipicolinate reductase (Q66ER9; by sequence model)
- Yersinia pseudotuberculosis serotype IB (strain PB1/+): dapB, 4-hydroxy-tetrahydrodipicolinate reductase (B2K3N1; by sequence model)
- Yersinia pseudotuberculosis serotype O:1b (strain IP 31758): dapB, 4-hydroxy-tetrahydrodipicolinate reductase (A7FMD2; by sequence model)
- Yersinia pseudotuberculosis serotype O:3 (strain YPIII): dapB, 4-hydroxy-tetrahydrodipicolinate reductase (B1JKZ4; by sequence model)
- Zymomonas mobilis subsp. mobilis (strain ATCC 31821 / ZM4 / CP4): dapB, 4-hydroxy-tetrahydrodipicolinate reductase (Q5NPM9; by sequence model)

Literature: PMID:20503968, PMID:12962488, PMID:18250105
